Reactions of EC class 4.3.1 outside named pathways (BKMS-react)

- threo-3-hydroxy-L-aspartate ammonia-lyase (EC 4.3.1.16); L-serine ammonia-lyase (EC 4.3.1.17); threo-3-hydroxy-D-aspartate ammonia-lyase (EC 4.3.1.27): threo-3-hydroxy-L-aspartate = oxaloacetate + NH3
   note: natural substrates
   ids: KEGG R05758; MetaCyc 4.3.1.16-RXN,RXN-11767; SABIO-RK 14089,5351; BRENDA BR29124,BR49408
- D-Serine ammonia-lyase (EC 4.3.1.18): 3-chloro-D-alanine + H2O = pyruvate + chloride + NH3
   note: natural substrates
   ids: KEGG R01031; MetaCyc 3-CHLORO-D-ALANINE-DEHYDROCHLORINASE-RXN; SABIO-RK 1319; BRENDA BR3449
- serine-sulfate ammonia-lyase (EC 4.3.1.10): L-serine O-sulfate + H2O = pyruvate + NH3 + sulfate
   note: natural substrates
   ids: KEGG R00532; MetaCyc SERINE-SULFATE-AMMONIA-LYASE-RXN; BRENDA BR482
- carbamoyl-serine ammonia-lyase (EC 4.3.1.13): O-carbamoyl-L-serine + H2O = pyruvate + 2 NH3 + CO2
   note: natural substrates
   ids: KEGG R00213; MetaCyc CARBAMOYL-SERINE-AMMONIA-LYASE-RXN; BRENDA BR484
- Diaminopropionate ammonia-lyase (EC 4.3.1.15): 2,3-diaminopropanoate + H2O = pyruvate + 2 NH3
   note: natural substrates
   ids: KEGG R00195; MetaCyc 4.3.1.15-RXN; SABIO-RK 741; BRENDA BR486
- L-lysine cyclodeaminase (EC 4.3.1.28): L-lysine = L-pipecolate + NH3
   note: natural substrates
   ids: MetaCyc RXN-13654; BRENDA BR50338
- imidazole glycerol phosphate synthase (EC 4.3.1.B2): N-(5'-Phospho-D-1'-ribulosylformimino)-5-amino-1-(5''-phospho-D-ribosyl)-4-imidazolecarboxamide + Ammonia <=> 1-(5'-Phosphoribosyl)-5-amino-4-imidazolecarboxamide + D-erythro-1-(Imidazol-4-yl)glycerol 3-phosphate + H2O
   note: natural substrates
   ids: MetaCyc RXN-17900; SABIO-RK 7138; BRENDA BR51142,BR52466
- L-tryptophan ammonia lyase (EC 4.3.1.31): L-tryptophan = 3-indoleacrylate + NH3
   note: natural substrates
   ids: MetaCyc RXN-17904; BRENDA BR51669
- glucosaminate ammonia-lyase (EC 4.3.1.9): 2-amino-2-deoxy-D-gluconate = (2Z,4S,5R)-2-amino-4,5,6-trihydroxyhex-2-enoate + H2O
   note: natural substrates
   ids: MetaCyc RXN-15571; BRENDA BR52121
- glucosaminate ammonia-lyase (EC 4.3.1.9): (2Z,4S,5R)-2-amino-4,5,6-trihydroxyhex-2-enoate = (4S,5R)-4,5,6-trihydroxy-2-iminohexanoate
   note: natural substrates
   ids: MetaCyc RXN-15572; BRENDA BR52122
- glucosaminate ammonia-lyase (EC 4.3.1.9): (4S,5R)-4,5,6-trihydroxy-2-iminohexanoate + H2O = 2-dehydro-3-deoxy-D-gluconate + NH3
   note: natural substrates
   ids: MetaCyc RXN-15573; BRENDA BR52123
- threonine ammonia-lyase (EC 4.3.1.19): L-homoserine = 2-oxobutanoate + ammonium
   note: natural substrates
   ids: MetaCyc HOMOSERDEAM-RXN; BRENDA BS141657,BS391846
- L-serine ammonia-lyase (EC 4.3.1.17); D-Serine ammonia-lyase (EC 4.3.1.18); threonine ammonia-lyase (EC 4.3.1.19); erythro-3-hydroxy-L-aspartate ammonia-lyase (EC 4.3.1.20): alpha-Amino acid <=> 2-Oxo acid + Ammonia
   note: general reaction; natural substrates
   ids: KEGG R06131
- serine-sulfate ammonia-lyase (EC 4.3.1.10); tyrosine ammonia-lyase (EC 4.3.1.23); phenylalanine ammonia-lyase (EC 4.3.1.24); phenylalanine/tyrosine ammonia-lyase (EC 4.3.1.25); histidine ammonia-lyase (EC 4.3.1.3); beta-alanyl-CoA ammonia-lyase (EC 4.3.1.6); ethanolamine ammonia-lyase (EC 4.3.1.7); glucosaminate ammonia-lyase (EC 4.3.1.9): alpha-Amino acid <=> 2,3-Ene acid + Ammonia
   note: general reaction; natural substrates
   ids: KEGG R06132
- dTDP-4-amino-4,6-dideoxy-D-glucose ammonia-lyase (EC 4.3.1.30): dTDP-4-amino-4,6-dideoxy-alpha-D-glucopyranose + S-adenosyl-L-methionine = dTDP-3-dehydro-4,6-dideoxy-alpha-D-glucopyranose + NH3 + L-methionine + 5'-deoxyadenosine
   note: natural substrates
   ids: BRENDA BS415632
- methylaspartate ammonia-lyase (EC 4.3.1.2): L-erythro-3-methylaspartate = mesaconate + NH3
   note: natural substrates
   ids: BRENDA BS368449